A drug group

This drug group is Polystyrene sulfonate.
KEGG drug group DG01160

## Members
* D03263  Sodium polystyrene sulfonate (JP19/USP)  <JP/US>
* D03270  Calcium polystyrene sulfonate (JP19)  <JP>
* D06178  Tolevamer potassium sodium (USAN)
* D06179  Tolevamer sodium (USAN)

## Comment
* ATC code: V03AE01
